Class: catalytic receptor

Ligands:
- Endogenous: VEGFA [VEGFA] (non-selective; human)
- Endogenous: VEGFB [VEGFB] (non-selective; human)
- Approved drug: catequentinib (inhibitor, inhibition, non-selective; pIC50 8.4; human)
- Approved drug: fruquintinib (inhibitor, inhibition, selective; pIC50 7.5; human; PMID 25482937)
- Approved drug: nintedanib (inhibitor, inhibition; pIC50 7.5; human; PMID 18559524)
- Approved drug: pazopanib (inhibitor, inhibition, family selective; pIC50 8.0; human; PMID 18620382)
- Approved drug: pexidartinib (inhibitor, inhibition; pIC50 6.1; human; PMID 26222558)
- Approved drug: tivozanib (inhibitor, inhibition; pIC50 9.7; human; PMID 23098265)
- CEP-11981 (inhibitor, inhibition; pIC50 8.5; human; PMID 22148921)
- Cdk1/2 inhibitor III (inhibitor, inhibition; pIC50 7.5; human; PMID 15974571)
- MK-2461 (inhibitor, inhibition; pIC50 8.0; human; PMID 20145145)
- OSI-930 (inhibitor, inhibition; pIC50 8.1; human; PMID 16424037)
- RG-1530 (inhibitor, inhibition; pKd 8.1; human; PMID 20814247)
- SU-14813 (inhibitor, inhibition; pIC50 8.7; human; PMID 16891463)
- VEGF receptor tyrosine kinase inhibitor III (inhibitor, inhibition; pIC50 9.0; human; PMID 18077363)
- ZM-306416 (inhibitor, inhibition; pIC50 5.7-6.5; human; PMID 22573732, 10639280)
- brivanib (inhibitor, inhibition; pIC50 6.4; human; PMID 16570908)
- cediranib (inhibitor, inhibition; pIC50 8.3; human; PMID 15899831)
- compound 25 [PMID: 17935989] (inhibitor, inhibition; pKi 6.4; human; PMID 17935989)
- compound 8h [PMID: 22765894] (inhibitor, inhibition; pIC50 8.1; human; PMID 22765894)
- compound 8i [PMID: 22765894] (inhibitor, inhibition; pIC50 7.5; human; PMID 21613405)
- compound 8i [PMID: 22765894] (inhibitor, inhibition; pIC50 7.7; human; PMID 22765894)
- dorsomorphin (inhibitor, inhibition; pIC50 8.0; human; PMID 20932747)
- dovitinib (inhibitor, inhibition; pIC50 8.0-8.5; human; PMID 19113866, 15598814)
- foretinib (inhibitor, inhibition; pIC50 9.1; human; PMID 23098265)
- ibcasertib (inhibitor, inhibition; pIC50 8.1; human; PMID 28004478)
- ilorasertib (inhibitor, inhibition; pIC50 9.0; human; PMID 22935731)
- linifanib (inhibitor, inhibition, non-selective; pIC50 8.5; human; PMID 16648571)
- lucitanib (inhibitor, inhibition; pIC50 7.9; human; PMID 22304225)
- motesanib (inhibitor, inhibition; pIC50 8.7; human; PMID 23098265)
- pexmetinib (inhibitor, inhibition; pIC50 7.3; human; PMID 27287719)
- semaxanib (inhibitor, inhibition; pIC50 8.1; human; PMID 10882357)
- sitravatinib (inhibitor, inhibition, non-selective; pIC50 8.2; human; PMID 26675259)
- tinengotinib (inhibitor, inhibition; pIC50 8.6; human)
- vatalanib (inhibitor, inhibition; pIC50 6.8; human; PMID 16321531)

Target: fms related receptor tyrosine kinase 1
Family: Type IV RTKs: VEGF (vascular endothelial growth factor) receptor family
Genes: human FLT1; mouse Flt1; rat Flt1